Organism: Homo sapiens

Regulation collected from pathway and interaction resources:
- ITGAV+ITGB5 complex acts on [this gene product] [CellChatDB, CellPhoneDB, ICELLNET; PMID 31462748, 14980512, 28968187]
- RTN4R (Reticulon-4 receptor) acts on [this gene product] [CellChatDB, CellPhoneDB, ICELLNET; PMID 31462748, 30477585]
- RTN4RL1 (Reticulon-4 receptor-like 1) acts on [this gene product] [ICELLNET; PMID 30477585]
- RTN4RL2 (Reticulon-4 receptor-like 2) acts on [this gene product] [ICELLNET; PMID 30477585]
- TAX1BP3 (Tax1-binding protein 3) acts on [this gene product] [CellChatDB, CellPhoneDB; PMID 31462748]
- TP53 (Cellular tumor antigen p53) activates [this gene product] [SPIKE, Wang; PMID 18431400]
- TP53 (Cellular tumor antigen p53) induces transcription of [this gene product] [DoRothEA-reviews, GEREDB, KEGG, ReMap, RegNetwork, TRED, TRRUST, DoRothEA confidence A; PMID 10945020, 11875720, 20351806]
- MBD2 (Methyl-CpG-binding domain protein 2) induces transcription of [this gene product] [ExTRI, ReMap, TRRUST, DoRothEA confidence B; PMID 21724586]
- 6323481 acts on [this gene product] [Guide2Pharma; PMID 17960134]
- Binding partners, no direction known: BAIAP2 [HPRD, Lit-BM-17, SPIKE; PMID 10343108, 16713569]; BAIAP3 [HPRD, Lit-BM-17; PMID 9790924]; DLG4 [HPRD, LMPID; PMID 11937501, 23782696]; ELMO1 [HINT, KEGG; PMID 17960134, 21930703]; MAGI1 [HPRD, LMPID, Lit-BM-17; PMID 9647739, 23782696]; MAGI3 [DOMINO, HPRD, LMPID, SPIKE; PMID 10748157, 23782696]

Intercellular roles and location: adhesion, cell adhesion, cell surface, cell surface ligand, ecm, extracellular, intracellular, matrix adhesion, plasma membrane, plasma membrane transmembrane, receptor, secreted, transmembrane

Target: ADGRB1
Identifier: O14514
Protein name: Adhesion G protein-coupled receptor B1